EC 2.7.1.4: fructokinase (BRENDA) (part 1 of 3)
Reaction: ATP + D-fructose = ADP + D-fructose 6-phosphate
Class: Transferases > Transferring phosphorus-containing groups > Phosphotransferases with an alcohol group as acceptor
Synonyms: CL6EHI_054510, cscK, D-fructokinase, D-fructose(D-mannose)kinase, FK, FK1, FK2, FRK, Frk1, Frk2, Frk3, Frk4, fructokinase, Hore_18220, KHK, kinase, fructo- (phosphorylating), MEALZv4_0616, putative fructokinase, ROK FK, sacK1, Vc-FK, YdhR
BRENDA pathways: d-mannose degradation; glycogen metabolism; glycolysis; metabolism of disaccharids
KEGG pathways: Amino sugar and nucleotide sugar metabolism; Biosynthesis of secondary metabolites; Fructose and mannose metabolism; Starch and sucrose metabolism; Streptomycin biosynthesis
MetaCyc pathways: 1,3-propanediol biosynthesis (engineered); 1,5-anhydrofructose degradation; Bifidobacterium shunt; CMP-2-keto-3-deoxy-D-glycero-D-galacto-nononate biosynthesis; D-mannose degradation II; D-sorbitol degradation I; GDP-alpha-D-glucose biosynthesis; UDP-N-acetyl-D-galactosamine biosynthesis II; UDP-N-acetyl-D-glucosamine biosynthesis II; glucose and glucose-1-phosphate degradation; glycogen degradation I; glycogen degradation II; glycolysis III (from glucose); heterolactic fermentation; mannitol cycle; mannitol degradation II; sucrose biosynthesis II; sucrose degradation I (sucrose phosphotransferase); sucrose degradation II (sucrose synthase); sucrose degradation III (sucrose invertase); sucrose degradation IV (sucrose phosphorylase); sucrose degradation VII (sucrose 3-dehydrogenase); trehalose degradation I (low osmolarity); trehalose degradation II (cytosolic); trehalose degradation IV; trehalose degradation V

Protein in Solanum lycopersicum: studied in [Kanayama 1998, Martinez-Barajas 1997, Martinez-Barajas 1996, Schaffer 1997, Damari-Weissler 2006]; Mill. [Odanaka 2002, Petreikov 2001]; Frk1 (O04897), FRK2 (Q42896) [Pego 2000, Stein 2018]; Q6VWJ5 (isoform FRK3) [German 2004]; Frk1 (O04897) [Mukherjee 2015]; Q6VWJ5 [Stein 2016]
Natural substrates and products in Solanum lycopersicum: ATP + D-fructose -> ADP + D-fructose 6-phosphate [Kanayama 1998, Martinez-Barajas 1996, Pego 2000, Petreikov 2001, Stein 2018]; ATP + D-fructose -> ADP + D-fructose 6-phosphate (fructose metabolism) [Pego 2000]; ATP + D-fructose -> ADP + D-fructose 6-phosphate (sucrose to starch synthetic pathway) [Schaffer 1997]
Substrates and products in Solanum lycopersicum: ATP + D-fructose -> ADP + D-fructose 6-phosphate [Martinez-Barajas 1997, Schaffer 1997, German 2004, Damari-Weissler 2006]; GTP + D-fructose -> GDP + D-fructose 6-phosphate [Martinez-Barajas 1997, Martinez-Barajas 1996, Petreikov 2001]; UTP + D-fructose -> UDP + D-fructose 6-phosphate [Martinez-Barajas 1997, Martinez-Barajas 1996]; no substrate: D-mannose [Petreikov 2001]; no substrate: D-glucose [Petreikov 2001]; no substrate: glucose [German 2004]
Cofactors in Solanum lycopersicum: ATP [Damari-Weissler 2006]
Metals and ions in Solanum lycopersicum: Mg2+ (required) [Schaffer 1997]
Inhibitors (-) in Solanum lycopersicum: D-fructose (inhibition of Frk2 but not of Frk1 at high concentrations) [Kanayama 1998]; ADP (inhibition is dependent on fructose concentration) [Martinez-Barajas 1997, Martinez-Barajas 1996]; D-fructose (above 5 mM) [Martinez-Barajas 1997]; D-fructose 6-phosphate (weak, non-competitive) [Martinez-Barajas 1997]; D-fructose (above 0.5 mM) [Martinez-Barajas 1996]; ADP [Petreikov 2001]; CTP (above 1 mM) [Petreikov 2001]; D-fructose (inhibition of FKIII, but not of FKII) [Petreikov 2001]; GTP (above 1 mM) [Petreikov 2001]; Mg2+ (inhibition of FK1 above 1 mM, only little inhibition of FDIII, no inhibition of FKII) [Petreikov 2001]; D-fructose (at physiological cytosolic concentrations) [Schaffer 1997]; Mg2+ (inhibitory above 2 mM) [Schaffer 1997]; D-fructose [German 2004]; not inhibitory: D-glucose, and Mg2+ up to 10 mM [German 2004]; D-fructose (SlFRK2 and SlFRK3, are substrate inhibited. FRK1 is not inhibited by fructose; substrate inhibition; substrate inhibition, SlFRK3) [Stein 2018]
Ki in Solanum lycopersicum: 0.12 mM for ADP (at 3 mM fructose, pH 8, 25°C) [Martinez-Barajas 1997]; 0.41 mM for ADP (at 0.5 mM fructose, pH 8, 25°C) [Martinez-Barajas 1997]; 3 mM for D-fructose (pH 8, 25°C) [Martinez-Barajas 1997]; 1.39 mM for D-fructose (FKII, pH 8, 25°C) [Martinez-Barajas 1996]; 1.82 mM for D-fructose (FKI, pH 8, 25°C) [Martinez-Barajas 1996]; 2 mM for D-fructose (pH 7.5) [Schaffer 1997]
KM in Solanum lycopersicum: 0.054 mM for D-fructose (Frk2, pH 7.5, 37°C) [Kanayama 1998]; 1.3 mM for D-fructose (Frk1, pH 7.5, 37°C) [Kanayama 1998]; 0.13 mM for ATP (recombinant enzyme, pH 8, 25°C) [Martinez-Barajas 1997]; 0.22 mM for D-fructose (recombinant enzyme, pH 8, 25°C) [Martinez-Barajas 1997]; 0.45 mM for GTP (recombinant enzyme, pH 8, 25°C) [Martinez-Barajas 1997]; 1.86 mM for UTP (recombinant enzyme, pH 8, 25°C) [Martinez-Barajas 1997]; 0.11 mM for ATP (FKI, pH 8, 25°C) [Martinez-Barajas 1996]; 0.131 mM for D-fructose (FKI, pH 8, 25°C) [Martinez-Barajas 1996]; 0.15 mM for ATP (FKII, pH 8, 25°C) [Martinez-Barajas 1996]; 0.201 mM for D-fructose (FKII, pH 8, 25°C) [Martinez-Barajas 1996]; 0.69 mM for GTP (FKI, pH 8, 25°C) [Martinez-Barajas 1996]; 0.9 mM for GTP (FKII, pH 8, 25°C) [Martinez-Barajas 1996]; 1.18 mM for UTP (FKI, pH 8, 25°C) [Martinez-Barajas 1996]; 1.51 mM for UTP (FKII, pH 8, 25°C) [Martinez-Barajas 1996]; 0.18 mM for D-fructose (pH 7.5) [Schaffer 1997]; 0.075 mM for D-fructose [German 2004]
Specific activity in Solanum lycopersicum: 22.59 µmol/min/mg [Martinez-Barajas 1997]; 24.2 µmol/min/mg (FKII) [Martinez-Barajas 1996]; 25 µmol/min/mg (FKI) [Martinez-Barajas 1996]
Function in Solanum lycopersicum: physiological function (cotton plants transformed with a tomato fructokinase gene (FRK1) under the control of the CMV 35S promoter show increased fibre and leaf FRK activity over nonexpressing nulls, but not improved fibre length and strength. Compared with the nulls, FRK1 plants yield 13-100% more seed-cotton mass per boll and more bolls per. The enhanced yield is related to a greater seed number per boll for FRK1 plants. Photosynthetic rates are not appreciably different among genotypes. However, more area per leaf and leaf number for FRK1 plants than for nulls enhances the capacity for C gain. Larger leaf areas for FRK1 plants are associated with larger stem diameters) [Mukherjee 2015]; physiological function (suppression of isoform FRK3 reduces the stem xylem area, stem and root water conductance, and whole-plant transpiration, with minor effects on plant development. Suppression of FRK3 accompanied by partial suppression of isoform FRK2 induces significant growth-inhibition effects, including the wilting of mature leaves. These growth effects are imposed primarily by the leaves, whose petioles have unlignified, thinwalled xylem fibers with collapsed parenchyma cells around the vessels) [Stein 2016]; malfunction (combined suppression of SlFRK1 and SlFRK2 severely inhibits plant growth and an anatomical analysis reveals a reduction in secondary xylem area and distorted phloem fibers characterized by thin cell walls and reduced lignification) [Stein 2018]; malfunction (specific suppression of SlFRK1 reduces water transport in stems, but had no other anatomical or phenotypic effects) [Stein 2018]; physiological function (fructose phosphorylation in the vascular tissues is highly important for cell-wall metabolism. SlFRK2 and SlFRK3 are involved in vascular tissue development and affects the shape, size, and cell-wall width of xylem vessels and xylem fibers) [Stein 2018]; physiological function (SlFRK1 is involved in vascular tissue development and hydraulic conductivity in tomato plants. SlFRK1 is important for normal phloem fiber development together with SlFRK2) [Stein 2018]
Localisation in Solanum lycopersicum: cytosol [Damari-Weissler 2006, Stein 2018]; plastid [Damari-Weissler 2006, Stein 2016]
Source tissue in Solanum lycopersicum: pericarp [Kanayama 1998, Petreikov 2001, Schaffer 1997]; fruit [Martinez-Barajas 1997, Martinez-Barajas 1996, Petreikov 2001, Schaffer 1997]; fruit (during early seed development) [Odanaka 2002]; apical bud (high level) [German 2004]; leaf (high level) [German 2004]; expressed in all organs examined [German 2004]; leaf [Damari-Weissler 2006]; cambium [Stein 2016]; leaf (expression in vascular tissues of the leaves and stems) [Stein 2016]; phloem (phloem campanion cells) [Stein 2016]; stem (expression in vascular tissues of the leaves and stems) [Stein 2016]; xylem [Stein 2016, Stein 2018]; cambium (SlFRK3 is expressed mainly in the cambium and newly differentiating xylem cells) [Stein 2018]; fruit (vascular tissue) [Stein 2018]; leaf (vascular tissue) [Stein 2018]; petiole (vascular tissue) [Stein 2018]; phloem (expressed in phloem companion cells of both internal and external phloem) [Stein 2018]; pollen (SlFRK4 is expressed only in pollen) [Stein 2018]; root (vascular tissue) [Stein 2018]; stamen [Stein 2018]; stem (vascular tissue) [Stein 2018]; xylem (expressed in phloem companion cells of both internal and external phloem) [Stein 2018]; xylem (SlFRK3 is expressed mainly in the cambium and newly differentiating xylem cells) [Stein 2018]
Subunits in Solanum lycopersicum: dimer (2 * 35000, SDS-PAGE) [Martinez-Barajas 1997, Martinez-Barajas 1996]; dimer [Pego 2000]; x * 41440, calculated [German 2004]
Molecular weight in Solanum lycopersicum: 35000 Da (2 * 35000, SDS-PAGE) [Martinez-Barajas 1997, Martinez-Barajas 1996]; 72400 Da (gel filtration) [Martinez-Barajas 1997]; 73000 Da (gel filtration) [Martinez-Barajas 1996]; 41440 Da (x * 41440, calculated) [German 2004]
pH optimum in Solanum lycopersicum: 8 [Martinez-Barajas 1997]; 8-9.5 [Martinez-Barajas 1996]
pI in Solanum lycopersicum: 5.66-6.17 (six closely grouped peptides, two-dimensional isoelectric focusing/SDS-PAGE) [Martinez-Barajas 1997]; 6.07-6.55 (4 components, FKII, two-dimensional isoelectric focusing/SDS-PAGE) [Martinez-Barajas 1996]; 6.42-6.55 (2 components, FKI, two-dimensional isoelectric focusing /SDS-PAGE) [Martinez-Barajas 1996]; 5.44 (calculated) [German 2004]
Purification in Solanum lycopersicum: 400fold, FKI and FKII [Martinez-Barajas 1996]; partial [Schaffer 1997]
Names used in Solanum lycopersicum: FRK (terminology of subtypes) [Pego 2000]; Frk1 [Damari-Weissler 2006, Mukherjee 2015, Stein 2018]; Frk2 [Damari-Weissler 2006, Stein 2018]; Frk3 [Damari-Weissler 2006, Stein 2016, Stein 2018]; Frk4 [Damari-Weissler 2006, Stein 2018]

Protein in Arabidopsis thaliana: studied in [Gonzali 2001, Pego 2000]; At4g10260 (O82616), At1g66430 (Q9C524), At5g51830 (Q9FLH8), At1g06030 (Q9LNE3), At1g06020 (Q9LNE4), At3g59480 (Q9M1B9), At2g31390 (Q9SID0) [Riggs 2017]; At1g66430 (Q9C524), At5g51830 (Q9FLH8) [Stein 2017]
Natural substrates and products in Arabidopsis thaliana: ATP + D-fructose -> ADP + D-fructose 6-phosphate [Gonzali 2001]; ATP + D-fructose -> ADP + D-fructose 6-phosphate (fructose metabolism) [Pego 2000]; ATP + D-fructose -> ADP + D-fructose 6-phosphate (to enter metabolism, fructose is phosphorylated by a fructokinase) [Riggs 2017]
Substrates and products in Arabidopsis thaliana: CTP + D-fructose -> CDP + D-fructose 6-phosphate [Gonzali 2001]; GTP + D-fructose -> GDP + D-fructose 6-phosphate [Gonzali 2001]; TTP + D-fructose -> TDP + D-fructose 6-phosphate [Gonzali 2001]; UTP + D-fructose -> UDP + D-fructose 6-phosphate [Gonzali 2001]; ATP + D-fructose -> ADP + D-fructose 6-phosphate [Pego 2000]; ATP + D-fructose -> ADP + D-fructose 6-phosphate (no activity with ribose, xylose, fucose, glucose, tagatose or arabinose) [Riggs 2017]
Metals and ions in Arabidopsis thaliana: K+ (activates around 10-20 mM) [Gonzali 2001]; Mg2+ [Gonzali 2001]
Inhibitors (-) in Arabidopsis thaliana: ADP (inhibitory at concentrations higher than 10 mM, complete inactivation above 25 mM) [Gonzali 2001]; AMP (milder effect than ADP) [Gonzali 2001]; ATP (substrate inhibition above 5 mM) [Gonzali 2001]; D-fructose (substrate inhibition above 5 mM) [Gonzali 2001]; D-fructose (substrate inhibition above 1 mM; substrate inhibition above 1 mM; substrate inhibition above 1 mM; substrate inhibition above 1 mM; substrate inhibition above 1 mM) [Riggs 2017]; EDTA [Riggs 2017]; GTP (FRK1 activity decreases by 35% activity in the presence of 1 mM GTP; FRK2 activity decreases by about 50% activity in the presence of 1 mM GTP; FRK3 activity decreases by about 50% activity in the presence of 1 mM GTP) [Riggs 2017]; no substrate inhibition by D-fructose (above 1 mM); no substrate inhibition by D-fructose (above 1 mM) [Riggs 2017]; UTP (FRK1 activity decreases by 85% activity in the presence of 1 mM UTP; FRK2 activity decreases by 75% activity in the presence of 1 mM UTP; FRK3 activity decreases by 75% activity in the presence of 1 mM UTP) [Riggs 2017]
KM in Arabidopsis thaliana: 0.012 mM for D-fructose (pH 7.5, temperature not specified in the publication, FRK7) [Riggs 2017]; 0.052 mM for ATP (pH 7.5, temperature not specified in the publication, FRK1) [Riggs 2017]; 0.052 mM for ATP (pH 7.5, temperature not specified in the publication, FRK3) [Riggs 2017]; 0.085 mM for ATP (pH 7.5, temperature not specified in the publication, FRK2) [Riggs 2017]; 0.095 mM for ATP (pH 7.5, temperature not specified in the publication, FRK4) [Riggs 2017]; 0.16 mM for ATP (pH 7.5, temperature not specified in the publication, FRK6) [Riggs 2017]; 0.18 mM for ATP (pH 7.5, temperature not specified in the publication, FRK5) [Riggs 2017]; 0.23 mM for D-fructose (pH 7.5, temperature not specified in the publication, FRK4) [Riggs 2017]; 0.26 mM for D-fructose (pH 7.5, temperature not specified in the publication, FRK6) [Riggs 2017]; 0.28 mM for ATP (pH 7.5, temperature not specified in the publication, FRK7) [Riggs 2017]; 0.32 mM for D-fructose (pH 7.5, temperature not specified in the publication, FRK5) [Riggs 2017]; 0.37 mM for D-fructose (pH 7.5, temperature not specified in the publication, FRK2) [Riggs 2017]; 0.47 mM for D-fructose (pH 7.5, temperature not specified in the publication, FRK1) [Riggs 2017]; 0.48 mM for D-fructose (pH 7.5, temperature not specified in the publication, FRK3) [Riggs 2017]
kcat in Arabidopsis thaliana: 1.5 s-1 for ATP (pH 7.5, temperature not specified in the publication, FRK7) [Riggs 2017]; 1.5 s-1 for D-fructose (pH 7.5, temperature not specified in the publication, FRK7) [Riggs 2017]; 4.8 s-1 for ATP (pH 7.5, temperature not specified in the publication, FRK5) [Riggs 2017]; 4.8 s-1 for D-fructose (pH 7.5, temperature not specified in the publication, FRK5) [Riggs 2017]; 10.3 s-1 for ATP (pH 7.5, temperature not specified in the publication, FRK2) [Riggs 2017]; 10.3 s-1 for D-fructose (pH 7.5, temperature not specified in the publication, FRK2) [Riggs 2017]; 11.1 s-1 for ATP (pH 7.5, temperature not specified in the publication, FRK4) [Riggs 2017]; 11.1 s-1 for D-fructose (pH 7.5, temperature not specified in the publication, FRK4) [Riggs 2017]; 12.8 s-1 for ATP (pH 7.5, temperature not specified in the publication, FRK6) [Riggs 2017]; 12.8 s-1 for D-fructose (pH 7.5, temperature not specified in the publication, FRK6) [Riggs 2017]; 14.2 s-1 for ATP (pH 7.5, temperature not specified in the publication, FRK1) [Riggs 2017]; 14.2 s-1 for D-fructose (pH 7.5, temperature not specified in the publication, FRK1) [Riggs 2017]; 14.3 s-1 for ATP (pH 7.5, temperature not specified in the publication, FRK3) [Riggs 2017]; 14.3 s-1 for D-fructose (pH 7.5, temperature not specified in the publication, FRK3) [Riggs 2017]
kcat/KM in Arabidopsis thaliana: 120 mM-1 s-1 for ATP (pH 7.5, temperature not specified in the publication, FRK2) [Riggs 2017]; 120 mM-1 s-1 for ATP (pH 7.5, temperature not specified in the publication, FRK4) [Riggs 2017]; 270 mM-1 s-1 for ATP (pH 7.5, temperature not specified in the publication, FRK3) [Riggs 2017]; 270 mM-1 s-1 for ATP (pH 7.5, temperature not specified in the publication, FRK5) [Riggs 2017]; 273 mM-1 s-1 for ATP (pH 7.5, temperature not specified in the publication, FRK1) [Riggs 2017]; 800 mM-1 s-1 for ATP (pH 7.5, temperature not specified in the publication, FRK6) [Riggs 2017]
Function in Arabidopsis thaliana: metabolism (to enter metabolism, fructose is phosphorylated by a fructokinase) [Riggs 2017]; malfunction (single knockouts of the fructokinase mutants do not exhibit any unusual phenotype. Double-mutants of AtFRK6 and AtFRK7 show normal growth in soil, but yield dark, distorted seeds. The double-mutants exhibit reduced fatty acid synthesis) [Stein 2017]; malfunction (single knockouts of the fructokinase mutants do not exhibit any unusual phenotype. Double-mutants of AtFRK6 and AtFRK7 show normal growth in soil, but yield in dark, distorted seeds. The double-mutants exhibit reduced fatty acid synthesis) [Stein 2017]; physiological function (fructokinases play a key role in carbon metabolism and the accumulation of storage reserves in developing seeds. Overlapping and complementary roles of the plastidic AtFRK6 and the cytosolic AtFRK7 in seed storage accumulation, and the importance of AtFRKs for vascular development) [Stein 2017]
Localisation in Arabidopsis thaliana: cytosol [Stein 2017]; plastid [Stein 2017]
Source tissue in Arabidopsis thaliana: root (FRK1) [Gonzali 2001]; shoot (FRK2) [Gonzali 2001]; root [Pego 2000]; seedling [Riggs 2017]
Cloning in Arabidopsis thaliana: expression in Escherichia coli [Riggs 2017]
Names used in Arabidopsis thaliana: FRK (terminology of subtypes) [Pego 2000]; At1g06020 [Riggs 2017]; At1g66430 [Riggs 2017]; At2g31390 [Riggs 2017]; At3g59480 [Riggs 2017]; At4g10260 [Riggs 2017]; At5g51830 [Riggs 2017]; Frk1 [Riggs 2017]; Frk2 [Riggs 2017]; Frk3 (ambiguous) [Riggs 2017]; Frk4 (ambiguous) [Riggs 2017]; FRK5 (ambiguous) [Riggs 2017]; FRK6 (ambiguos) [Riggs 2017]; FRK7 (ambiguous) [Riggs 2017]; AtFRK6 [Stein 2017]; AtFRK7 [Stein 2017]

Protein in Solanum tuberosum: studied in [Renz 1993a, Renz 1993b, Gardner 1992, Dai 1997]; P37829 [Pego 2000]; cv. Record [Viola 1996]; P37829 (cultivars Desiree and Record) [Davies 2005]
Natural substrates and products in Solanum tuberosum: ATP + D-fructose -> ADP + D-fructose 6-phosphate [Renz 1993a, Renz 1993b, Gardner 1992, Dai 1997]; ATP + D-fructose -> ADP + D-fructose 6-phosphate (fructose metabolism) [Pego 2000]; ATP + D-fructose -> ADP + D-fructose 6-phosphate (sucrose to starch synthetic pathway) [Viola 1996]
Substrates and products in Solanum tuberosum: no substrate: D-glucose [Renz 1993a, Renz 1993b, Dai 1997]; ATP + D-fructose -> ADP + D-fructose 6-phosphate (higher affinity for ATP than for other NTPs) [Renz 1993b]; CTP + D-fructose -> CDP + D-fructose 6-phosphate [Renz 1993b, Gardner 1992]; GTP + D-fructose -> GDP + D-fructose 6-phosphate [Renz 1993b]; no substrate: D-mannose [Renz 1993b]; UTP + D-fructose -> UDP + D-fructose 6-phosphate [Renz 1993b, Gardner 1992]; ATP + D-fructose -> ADP + D-fructose 6-phosphate (best phosphate donor for isozymes FK-II and FK-III) [Gardner 1992]; ATP + D-glucose -> ADP + D-glucose 6-phosphate (isoenzyme FK-I and FK-II less than 5% of the activity with fructose) [Gardner 1992]; ATP + D-glucose -> ADP + D-glucose 6-phosphate (FK-III no activity) [Gardner 1992]; ATP + D-mannose -> ADP + D-mannose 6-phosphate (isoenzyme FK-I and FK-II low activity, less than 5% of D-fructose, FK-III no activity) [Gardner 1992]; GTP + D-fructose -> GDP + D-fructose 6-phosphate (best phosphate donor for isozyme FK-I) [Gardner 1992]; ATP + D-fructose -> ADP + D-fructose 6-phosphate [Pego 2000, Viola 1996, Davies 2005]
Cofactors in Solanum tuberosum: ATP [Davies 2005]
Metals and ions in Solanum tuberosum: Mg2+ (maximal activation when total Mg2+ concentration is about 1.5 mM higher than the concentration of ATP) [Renz 1993b]; Cs+ (no activation) [Gardner 1992]; K+ (strong activation of isozyme FK-III, lower activation of FK-I and FK-II) [Gardner 1992]; Li+ (weak activation of FK-I, no activation of FK-II and FK-III) [Gardner 1992]
Inhibitors (-) in Solanum tuberosum: ADP (competitive to ATP) [Renz 1993b]; D-fructose (substrate inhibition) [Renz 1993b]; D-fructose 6-phosphate [Renz 1993b]; D-fructose (isoenzyme FK-I: substrate inhibition at 4-8 mM, FK-II: substrate inhibition above 1 mM, FK-III: no substrate inhibition) [Gardner 1992]; MgADP- [Gardner 1992]; D-fructose (above 2 mM) [Dai 1997]
Ki in Solanum tuberosum: 1.3 mM for D-fructose 6-phosphate (FK 1, pH 8) [Renz 1993b]; 5.7 mM for D-fructose (FK 1, pH 8) [Renz 1993b]; 6 mM for D-fructose (FK 2, pH 8) [Renz 1993b]; 21 mM for D-fructose (FK 3, pH 8) [Renz 1993b]
KM in Solanum tuberosum: 0.025 mM for ATP (FK 2, pH 8) [Renz 1993b]; 0.026 mM for ATP (FK 1, pH 8) [Renz 1993b]; 0.064 mM for D-fructose (FK 1, pH 8) [Renz 1993b]; 0.09 mM for D-fructose (FK 2, pH 8) [Renz 1993b]; 0.1 mM for D-fructose (FK 3, pH 8) [Renz 1993b]; 0.24 mM for ATP (FK 3, pH 8) [Renz 1993b]; 0.041 mM for D-fructose (isoenzyme FK-I, 25°C, pH 8.5) [Gardner 1992]; 0.062 mM for ATP (isoenzyme FK-I, 25°C, pH 8.5) [Gardner 1992]; 0.087 mM for ATP (isoenzyme FK-II, 25°C, pH 8.5) [Gardner 1992]; 0.116 mM for D-fructose (isoenzyme FK-II, 25°C, pH 8.5) [Gardner 1992]; 0.128 mM for D-fructose (isoenzyme FK-III, 25°C, pH 8.5) [Gardner 1992]; 0.132 mM for GTP (isoenzyme FK-I, 25°C, pH 8.5) [Gardner 1992]; 0.156 mM for CTP (isoenzyme FK-I, 25°C, pH 8.5) [Gardner 1992]; 0.158 mM for CTP (isoenzyme FK-III, 25°C, pH 8.5) [Gardner 1992]; 0.172 mM for GTP (isoenzyme FK-III, 25°C, pH 8.5) [Gardner 1992]; 0.228 mM for UTP (isoenzyme FK-III, 25°C, pH 8.5) [Gardner 1992]; 0.243 mM for UTP (isoenzyme FK-I, 25°C, pH 8.5) [Gardner 1992]; 0.251 mM for GTP (isoenzyme FK-II, 25°C, pH 8.5) [Gardner 1992]; 0.268 mM for CTP (isoenzyme FK-II, 25°C, pH 8.5) [Gardner 1992]; 0.279 mM for ATP (isoenzyme FK-III, 25°C, pH 8.5) [Gardner 1992]; 0.321 mM for UTP (isoenzyme FK-II, 25°C, pH 8.5) [Gardner 1992]; 1.14 mM for D-fructose (after expression in yeast, pH 7.5, 37°C) [Dai 1997]
Specific activity in Solanum tuberosum: 0.8 µmol/min/mg (FK 3) [Renz 1993a]; 10.7 µmol/min/mg (FK 1) [Renz 1993a]; 20.2 µmol/min/mg (FK 2) [Renz 1993a]; 12.7 µmol/min/mg [Gardner 1992]
Source tissue in Solanum tuberosum: leaf (high activity: isoenzyme FK3, very low activity: FK1, FK2) [Renz 1993a]; tuber (high activity: isoenzyme FK1, FK2, very low activity: FK3) [Renz 1993a]; tuber [Renz 1993b, Gardner 1992, Viola 1996, Davies 2005]; leaf [Davies 2005]
Subunits in Solanum tuberosum: dimer (2 * 36000, SDS-PAGE) [Gardner 1992]
Molecular weight in Solanum tuberosum: 102000 Da (FK 1, gel filtration) [Renz 1993a]; 105000 Da (FK 1, gel filtration) [Renz 1993a]; 118000 Da (FK 1, gel filtration) [Renz 1993a]; 36000 Da (2 * 36000, SDS-PAGE) [Gardner 1992]; 70000 Da (gel filtration) [Gardner 1992]
pH optimum in Solanum tuberosum: 7.8-8.5 [Renz 1993b]; 8.5 [Gardner 1992]
pH range in Solanum tuberosum: 6.7-9.3 (pH 6.7: about 50% of activity maximum, pH 9.3: about 60% of activity maximum) [Renz 1993b]
Temperature optimum in Solanum tuberosum: 25 °C (assay at) [Gardner 1992]
pI in Solanum tuberosum: 4.8 (three polypeptides, one-dimensional isoelectric focusing) [Gardner 1992]
Purification in Solanum tuberosum: FK1, FK2, FK3 [Renz 1993a, Renz 1993b]; 3 forms: FK-I, FK-II and FK-III [Gardner 1992]
Names used in Solanum tuberosum: FRK (terminology of subtypes) [Pego 2000]; FK1 [Davies 2005]

Protein in Pisum sativum: pea [Medina 1956, Turner 1977, Copeland 1984]; L. var. Progress [Copeland 1978]; studied in [Pego 2000]
Natural substrates and products in Pisum sativum: ATP + D-fructose -> ADP + D-fructose 6-phosphate [Medina 1956, Turner 1977, Copeland 1984, Copeland 1978]; discussion of possible significance of the enzyme in plant carbohydrate metabolism [Turner 1977]; ATP + D-fructose -> ADP + D-fructose 6-phosphate (fructose metabolism) [Pego 2000]
Substrates and products in Pisum sativum: ATP + D-glucose -> ADP + D-glucose 6-phosphate (low activity) [Medina 1956]; ATP + D-mannose -> ADP + D-mannose 6-phosphate (low activity) [Medina 1956]; no substrate: L-sorbose [Medina 1956]; ATP + D-fructose -> ADP + D-fructose 6-phosphate (specific for fructose) [Copeland 1978]; ATP + D-glucose -> ADP + D-glucose 6-phosphate [Copeland 1978]; ATP + D-fructose -> ADP + D-fructose 6-phosphate [Pego 2000]
Metals and ions in Pisum sativum: K+ (required) [Turner 1977]; Mg2+ (required) [Turner 1977, Copeland 1978]; Mn2+ (can partially replace Mg2+ in activation) [Turner 1977]; Na+ (can partially replace K+ in activation) [Turner 1977]; NH4+ (can partially replace K+ in activation) [Turner 1977]; Rb+ (can partially replace K+ in activation) [Turner 1977]; Cs+ (slight stimulation) [Copeland 1978]; K+ (stimulates) [Copeland 1978]; Li+ (slight stimulation) [Copeland 1978]; Mg2+ (Km: 0.06 mM for MgATP2-) [Copeland 1978]; Mg2+ (maximal activity when ATP and MgCl2 are present at approximately equal concentrations, inhibition by excess of either MgCl2 or ATP) [Copeland 1978]; Na+ (slight stimulation) [Copeland 1978]; NH4+ (stimulates) [Copeland 1978]; Rb+ (stimulates) [Copeland 1978]
Activators (+) in Pisum sativum: cysteine (activates) [Medina 1956]
Inhibitors (-) in Pisum sativum: D-fructose (excess, inhibition at pH 8.2, no inhibition at pH 6.6) [Turner 1977]; MgADP- [Turner 1977, Copeland 1984]; MgATP2- (inhibition at pH 6.6) [Turner 1977]; beta,gamma-methyleneadenosine 5'-triphosphate [Copeland 1984]; D-fructose (D-isomer; hyperbolic-noncompetitive with respect to both substrates) [Copeland 1984]; L-sorbose [Copeland 1984]; Mg2+ (free, linear-uncompetitive) [Copeland 1984]; MgATP2- (linear-uncompetitive with respect to fructose) [Copeland 1984]; ATP [Copeland 1978]; D-fructose [Copeland 1978]; D-fructose 6-phosphate (25% inhibition at 6 mM) [Copeland 1978]; D-glucose (no inhibition) [Copeland 1978]; D-glucose 6-phosphate (25% inhibition at 6 mM) [Copeland 1978]; Mg2+ (inhibition by excess of either MgCl2 or ATP) [Copeland 1978]
Ki in Pisum sativum: 0.16 mM for MgATP2- (pH 8, 30°C) [Copeland 1984]
KM in Pisum sativum: 1 mM for D-fructose (Km below 1 mM, pH 7.5, 30°C) [Medina 1956]; 0.057 mM for D-fructose [Turner 1977]; 0.1 mM for ATP (ATP in form of MgATP2-) [Turner 1977]; 0.06 mM for ATP (30°C, pH 8) [Copeland 1978]; 0.06 mM for D-fructose (30°C, pH 8) [Copeland 1978]; 0.06 mM for ATP (ATP in form of MgATP2-) [Copeland 1978]; 0.14 mM for D-glucose (30°C, pH 8) [Copeland 1978]
Specific activity in Pisum sativum: 2.7 µmol/min/mg [Copeland 1984]; 0.094 µmol/min/mg [Copeland 1978]
Localisation in Pisum sativum: soluble [Medina 1956]
Source tissue in Pisum sativum: seed (green) [Medina 1956]; seed [Turner 1977, Copeland 1984, Copeland 1978]
Molecular weight in Pisum sativum: 72000 Da (gel filtration) [Copeland 1984]
pH optimum in Pisum sativum: 6.5-8 [Medina 1956]; 8.2 [Turner 1977]; 8 [Copeland 1978]
pH range in Pisum sativum: 7.4-8.4 (more than 90% of activity maximum at pH 7.4 and pH 8.4) [Copeland 1978]
Temperature optimum in Pisum sativum: 30 °C (assay at) [Copeland 1984, Copeland 1978]
pH stability in Pisum sativum: 6.5-8 (maximal stability) [Medina 1956]
Stability in Pisum sativum: metal binding agents protect [Medina 1956]; freezing and thawing after elution from the first DEAE-cellulose column results in 30% loss of activity [Copeland 1978]
Storage in Pisum sativum: -18°C, stable for at least 2 months [Copeland 1978]; 4°C, 50% loss of activity after 24 h [Copeland 1978]
Purification in Pisum sativum: homogeneity [Copeland 1984]; isoenzyme fructokinase III [Copeland 1978]
Names used in Pisum sativum: FRK (terminology of subtypes) [Pego 2000]

References:
[Renz 1993a] Renz, A.; Merlo, L.; Stitt, M. Partial purification from potato tubers of three fructokinases and three hexokinases which show differing organ and developmental specificity (1993), Planta, 190, 156-165.
[Renz 1993b] Renz, A.; Stitt, M. Substrate specificity and product inhibition of different forms of fructokinases and hexokinases in developing potato tubers (1993), Planta, 190, 166-175.
[Medina 1956] Medina, A.; Sols, A. A specific fructokinase in pea (1956), Biochim. Biophys. Acta, 19, 378-379.
[Turner 1977] Turner, J.F.; Harrison, D.D.; Copeland, L. Fructokinase (fraction IV) of pea seeds (1977), Plant Physiol., 60, 666-669.
[Copeland 1984] Copeland, L.; Stone, S.R.; Turner, J.F. Kinetic studies of fructokinase I of pea seeds (1984), Arch. Biochem. Biophys., 233, 748-760.
[Gardner 1992] Gardner, A.; Davies, H.V.; Burch, L.R. Purification and properties of fructokinase from developing tubers of potato (Solanum tuberosum L.) (1992), Plant Physiol., 100, 178-183.
[Copeland 1978] Copeland, L.; Harrison, D.D.; Turner, J.F. Fructokinase (fraction III) of pea seeds (1978), Plant Physiol., 62, 291-294.
[Dai 1997] Dai, N.; Schaffer, A.; Petreikov, M.; Granot, D. Potato (Solanum tuberosum L.) fructokinase expressed in yeast exhibits inhibition by fructose of both in vitro enzyme activity and rate of cell proliferation (1997), Plant Sci., 128, 191-197.
[Gonzali 2001] Gonzali, S.; Pistelli, L.; De Bellis, L.; Alpi, A. Characterization of two Arabidopsis thaliana fructokinases (2001), Plant Sci., 160, 1107-1114.
[Kanayama 1998] Kanayama, Y.; Granot, D.; Dai, N.; Petreikov, M.; Schaffer, A.; Powell, A.; Bennett, A.B. Tomato fructokinases exhibit differential expression and substrate regulation (1998), Plant Physiol., 117, 85-90.
[Martinez-Barajas 1997] Martinez-Barajas, E.; Krohn, B.M.; Stark, D.M.; Randall, D.D. Purification and characterization of recombinant tomato fruit (Lycopersicon esculentum Mill.) fructokinase expressed in Escherichia coli (1997), Protein Expr. Purif., 11, 41-46.
[Martinez-Barajas 1996] Martinez-Barajas, E.; Randall, D.D. Purification and characterization of fructokinase from developing tomato (Lycopersicon esculentum) fruits (1996), Planta, 199, 451-458.
[Odanaka 2002] Odanaka, S.; Bennett, A.B.; Kanayama, Y. Distinct physiological roles of fructokinase isozymes revealed by gene-specific suppression of Frk1 and Frk2 expression in tomato (2002), Plant Physiol., 129, 1119-1126.
[Pego 2000] Pego, J.V.; Smeekens, S.C. Plant fructokinases: a sweet family get-together (2000), Trends Plant Sci., 5, 531-536.
[Petreikov 2001] Petreikov, M.; Dai, N.; Granot, D.; Schaffer, A.A. Characterization of native and yeast-expressed tomato fruit fructokinase enzymes (2001), Phytochemistry, 58, 841-847.
[Schaffer 1997] Schaffer, A.A.; Petreikov, M. Inhibition of fructokinase and sucrose synthase by cytosolic levels of fructose in young tomato fruit undergoing transient starch synthesis (1997), Physiol. Plant., 101, 800-806.
[Viola 1996] Viola, R. Hexose metabolism in disks excised from developing potato (Solanum tuberosum L.) tubers. II. Estimations of fluxes in vivo and evidence that fructokinase catalyzes a near rate-limiting reaction (1996), Planta, 198, 186-196.
[German 2004] German, M.A.; Asher, I.; Petreikov, M.; Dai, N.; Schaffer, A.A.; Granot, D. Cloning, expression and characterization of LeFRK3, the fourth tomato (Lycopersicon esculentum Mill.) gene encoding fructokinase (2004), Plant Sci., 166, 285-291.
[Davies 2005] Davies, H.V.; Shepherd, L.V.; Burrell, M.M.; Carrari, F.; Urbanczyk-Wochniak, E.; Leisse, A.; Hancock, R.D.; Taylor, M.; Viola, R.; Ross, H.; McRae, D.; Willmitzer, L.; Fernie, A.R. Modulation of fructokinase activity of potato (Solanum tuberosum) results in substantial shifts in tuber metabolism (2005), Plant Cell Physiol., 46, 1103-1115.
[Damari-Weissler 2006] Damari-Weissler, H.; Kandel-Kfir, M.; Gidoni, D.; Mett, A.; Belausov, E.; Granot, D. Evidence for intracellular spatial separation of hexokinases and fructokinases in tomato plants (2006), Planta, 224, 1495-1502.
[Mukherjee 2015] Mukherjee, T.; Ivanova, M.; Dagda, M.; Kanayama, Y.; Granot, D.; Holaday, A. Constitutively overexpressing a tomato fructokinase gene (LeFRK1) in cotton (Gossypium hirsutum L. cv. Coker 312) positively affects plant vegetative growth, boll number and seed cotton yield (2015), Funct. Plant Biol., 42, 899-908.
[Stein 2016] Stein, O.; Damari-Weissler, H.; Secchi, F.; Rachamilevitch, S.; German, M.A.; Yeselson, Y.; Amir, R.; Schaffer, A.; Holbrook, N.M.; Aloni, R.; Zwieniecki, M.A.; Granot, D. The tomato plastidic fructokinase SlFRK3 plays a role in xylem development (2016), New Phytol., 209, 1484-1495.
[Stein 2018] Stein, O.; Secchi, F.; German, M.; Damari-Weissler, H.; Aloni, R.; Holbrook, N.; Zwieniecky, M.; Granot, D. The tomato cytosolic fructokinase FRK1 is important for phloem fiber development (2018), Biol. Plant., 62, 353-361 .
[Riggs 2017] Riggs, J.W.; Cavales, P.C.; Chapiro, S.M.; Callis, J. Identification and biochemical characterization of the fructokinase gene family in Arabidopsis thaliana (2017), BMC Plant Biol., 17, 83 .
[Stein 2017] Stein, O.; Avin-Wittenberg, T.; Krahnert, I.; Zemach, H.; Bogol, V.; Daron, O.; Aloni, R.; Fernie, A.; Granot, D. Arabidopsis fructokinases are important for seed oil accumulation and vascular development (2017), Front. Plant Sci., 7, 2047 .